Ube2d1 (MGI:MGI:2384911)
Organism: Mus musculus
Type: Gene Ontology causal activity model

Annotated activities:
- Ube2d1 acts causally upstream of or within positive regulation of protein polyubiquitination [genetic interaction: PMID 18621737]
- Ube2d1 acts causally upstream of or within protein polyubiquitination [direct assay: PMID 18511420]
- Ube2d1 has protein binding; input Tbl1xr1 [physical interaction: PMID 14980219]
- Ube2d1 has protein binding; input Tbl1x [physical interaction: PMID 14980219]
- Ube2d1 has ubiquitin conjugating enzyme activity [sequence orthology: GO_REF:0000008]
Other statements:
- Ube2d1 (part of protein-containing complex) [sequence orthology: PMID 22797923]